Glycan: (Gal)2 (Glc)1 (GlcNAc)1 (LFuc)1 (Neu5Ac)1 (S)1 (Cer)1
KEGG glycan G10247

Properties:
- Mass: 1207.1 (Cer)
- Composition: (Gal)2 (Glc)1 (GlcNAc)1 (LFuc)1 (Neu5Ac)1 (S)1 (Cer)1

Classification:
- Blood groups and carbohydrate antigens [br08110.html] > Lewis blood group
- Glycan epitopes [br08111.html]

Cross-references:
- GlyTouCan: G23225ON
- JCGGDB: JCGG-STR015266

References:
- Hemmerich S et al. Structure of the O-glycans in GlyCAM-1, an endothelial-derived ligand for L-selectin. J Biol Chem 270:12035-47 (1995) PMID:7538131
